A drug

Properties:
- Formula: C18H19NOS. HCl
- Exact mass: 333.0954
- Mol weight: 333.88

Efficacy:
- Antidepressant, Serotonin-noradrenaline reuptake inhibitor (SNRI)

Diseases:
- Major depressive disorder
- Generalized anxiety disorder
- Diabetic peripheral neuropathic pain
- Fibromyalgia

Targets:
- SLC6A4 (HTT)
- SLC6A2 (NAT1)

Pathways of the targets:
- Synaptic vesicle cycle (hsa04721)
- Serotonergic synapse (hsa04726)

Metabolism:
- Enzyme: CYP1A2; CYP2D6

Interactions:
- CYP inhibition: CYP2D6

Class:
- Neuropsychiatric agent
- DG01658  Serotonin and norepinephrine reuptake inhibitor (SNRI)
- Metabolizing enzyme substrate
- DG01892  CYP1A2 substrate
- DG01644  CYP2D6 substrate
- Metabolizing enzyme inhibitor
- DG01645  CYP2D6 inhibitor

This drug is Duloxetine hydrochloride (JAN/USP).
KEGG drug D01179
Also called: Cymbalta (TN); Yentreve (TN)

Products:
- DULOXETINE (A-S Medication Solutions), DULOXETINE (A-S Medication Solutions), DULOXETINE (A-S Medication Solutions), DULOXETINE (A-S Medication Solutions), DULOXETINE (A-S Medication Solutions), DULOXETINE (A-S Medication Solutions), DULOXETINE (A-S Medication Solutions), DULOXETINE (A-S Medication Solutions), DULOXETINE (A-S Medication Solutions), DULOXETINE (Actavis Pharma), DULOXETINE (Advanced Rx Pharmacy of Tennessee), DULOXETINE (Advanced Rx Pharmacy of Tennessee), DULOXETINE (Advanced Rx of Tennessee), DULOXETINE (Ajanta Pharma USA), DULOXETINE (American Health Packaging), DULOXETINE (Aphena Pharma Solutions - Tennessee), DULOXETINE (Aphena Pharma Solutions - Tennessee), DULOXETINE (Aphena Pharma Solutions - Tennessee), DULOXETINE (Aphena Pharma Solutions - Tennessee), DULOXETINE (Aphena Pharma Solutions - Tennessee), DULOXETINE (Aphena Pharma Solutions - Tennessee), DULOXETINE (Aphena Pharma Solutions - Tennessee), DULOXETINE (Ascend Laboratories), DULOXETINE (Asclemed USA), DULOXETINE (Asclemed USA), DULOXETINE (Aurobindo Pharma Limited), DULOXETINE (BluePoint Laboratories), DULOXETINE (BluePoint Laboratories), DULOXETINE (BluePoint), DULOXETINE (Breckenridge Pharmaceutical), DULOXETINE (Bryant Ranch Prepack), DULOXETINE (Bryant Ranch Prepack), DULOXETINE (Bryant Ranch Prepack), DULOXETINE (Bryant Ranch Prepack), DULOXETINE (Bryant Ranch Prepack), DULOXETINE (Bryant Ranch Prepack), DULOXETINE (Bryant Ranch Prepack), DULOXETINE (Bryant Ranch Prepack), DULOXETINE (Bryant Ranch Prepack), DULOXETINE (Bryant Ranch Prepack), DULOXETINE (Bryant Ranch Prepack), DULOXETINE (Bryant Ranch Prepack), DULOXETINE (Bryant Ranch Prepack), DULOXETINE (Bryant Ranch Prepack), DULOXETINE (Bryant Ranch Prepack), DULOXETINE (Bryant Ranch Prepack), DULOXETINE (Bryant Ranch Prepack), DULOXETINE (Bryant Ranch Prepack), DULOXETINE (Bryant Ranch Prepack), DULOXETINE (Bryant Ranch Prepack), DULOXETINE (Bryant Ranch Prepack), DULOXETINE (Bryant Ranch Prepack), DULOXETINE (Bryant Ranch Prepack), DULOXETINE (Camber Pharmaceuticals), DULOXETINE (Cardinal Health 107), DULOXETINE (Coupler LLC), DULOXETINE (Coupler LLC), DULOXETINE (Coupler LLC), DULOXETINE (Golden State Medical Supply), DULOXETINE (Golden State Medical Supply), DULOXETINE (Inventia Healthcare Private Limited), DULOXETINE (Lupin Pharmaceuticals), DULOXETINE (MARKSANS PHARMA LIMITED), DULOXETINE (Major Pharmaceuticals), DULOXETINE (NCS HealthCare of KY), DULOXETINE (Northwind Pharmaceuticals), DULOXETINE (NuCare Pharmaceuticals), DULOXETINE (NuCare Pharmaceuticals), DULOXETINE (NuCare Pharmaceuticals), DULOXETINE (NuCare Pharmaceuticals), DULOXETINE (NuCare Pharmaceuticals), DULOXETINE (PD-Rx Pharmaceuticals), DULOXETINE (PD-Rx Pharmaceuticals), DULOXETINE (PD-Rx Pharmaceuticals), DULOXETINE (Preferred Pharmaceuticals), DULOXETINE (Preferred Pharmaceuticals), DULOXETINE (Preferred Pharmaceuticals), DULOXETINE (Preferred Pharmaceuticals), DULOXETINE (Preferred Pharmaceuticals), DULOXETINE (Preferred Pharmaceuticals), DULOXETINE (Preferred Pharmaceuticals), DULOXETINE (Preferred Pharmaceuticals), DULOXETINE (Proficient Rx LP), DULOXETINE (Proficient Rx LP), DULOXETINE (Proficient Rx LP), DULOXETINE (Proficient Rx LP), DULOXETINE (Proficient Rx LP), DULOXETINE (Proficient Rx LP), DULOXETINE (Proficient Rx LP), DULOXETINE (Proficient Rx LP), DULOXETINE (Proficient Rx LP), DULOXETINE (Proficient Rx LP), DULOXETINE (Proficient Rx LP), DULOXETINE (Quality Care Products LLC), DULOXETINE (Quality Care Products LLC), DULOXETINE (Quality Care Products), DULOXETINE (Quality Care Products), DULOXETINE (Quality Care Products), DULOXETINE (Quallent Pharmaceuticals Health LLC), DULOXETINE (Quallent Pharmaceuticals Health), DULOXETINE (REMEDYREPACK), DULOXETINE (REMEDYREPACK), DULOXETINE (REMEDYREPACK), DULOXETINE (REMEDYREPACK), DULOXETINE (REMEDYREPACK), DULOXETINE (REMEDYREPACK), DULOXETINE (REMEDYREPACK), DULOXETINE (REMEDYREPACK), DULOXETINE (REMEDYREPACK), DULOXETINE (Rising Pharma Holdings), DULOXETINE (ST. MARY'S MEDICAL PARK PHARMACY), DULOXETINE (ST. MARY'S MEDICAL PARK PHARMACY), DULOXETINE (ST. MARY'S MEDICAL PARK PHARMACY), DULOXETINE (ST. MARY'S MEDICAL PARK PHARMACY), DULOXETINE (Solco Healthcare US), DULOXETINE (Sun Pharmaceutical Industries), DULOXETINE (Zydus Lifesciences Limited), DULOXETINE D/R (Direct_Rx), DULOXETINE D/R (Direct_Rx), DULOXETINE HCL (Advanced Rx Pharmacy of Tennessee), DULOXETINE HCL (Advanced Rx of Tennessee), DULOXETINE HCL (Advanced Rx of Tennessee), DULOXETINE HCL (Advanced Rx of Tennessee), DULOXETINE HCL (Advanced Rx of Tennessee), DULOXETINE HYDROCHLORIDE (Alembic Pharmaceuticals Limited), DULOXETINE HYDROCHLORIDE (Macleods Pharmaceuticals Limited), DULOXETINE HYDROCHLORIDE (Proficient Rx LP), DULOXETINE HYDROCHLORIDE (Torrent Pharmaceuticals Limited), DULOXETINE HYDROCHLORIDE (Yaopharma), NA (Qingdao BAHEAL Pharmaceutical)

Classification:
- Anatomical Therapeutic Chemical (ATC) classification > N NERVOUS SYSTEM > N06 PSYCHOANALEPTICS > N06A ANTIDEPRESSANTS > N06AX Other antidepressants > N06AX21 Duloxetine
- USP drug classification > Antidepressants > SSRIs/SNRIs (Selective Serotonin Reuptake Inhibitors/Serotonin and Norepinephrine Reuptake Inhibitors) > Duloxetine
- USP drug classification > Anxiolytics > SSRIs/SNRIs (Selective Serotonin Reuptake Inhibitors/Serotonin and Norepinephrine Reuptake Inhibitors) > Duloxetine
- USP drug classification > Central Nervous System Agents > Fibromyalgia Agents > Duloxetine
- Therapeutic category of drugs in Japan > 1  Agents affecting nervous system and sensory organs > 11  Agents affecting central nervous system > 117  Psychotropics > 1179  Others
- Therapeutic category of drugs in Japan > 1  Agents affecting nervous system and sensory organs > 11  Agents affecting central nervous system > 119  Miscellaneous > 1190  Miscellaneous
- Drug groups > Neuropsychiatric agent > DG01658  Serotonin and norepinephrine reuptake inhibitor (SNRI) > DG00962  Duloxetine
- Drug groups > Metabolizing enzyme substrate > DG01892  CYP1A2 substrate > DG00962  Duloxetine
- Drug groups > Metabolizing enzyme substrate > DG01644  CYP2D6 substrate > DG00962  Duloxetine
- Drug groups > Metabolizing enzyme inhibitor > DG01645  CYP2D6 inhibitor > DG00962  Duloxetine
- Target-based classification of drugs > Transporters > Solute carrier family > SLC6 > SLC6A2 (NAT1)
- Target-based classification of drugs > Transporters > Solute carrier family > SLC6 > SLC6A4 (HTT)
- New drug approvals in the USA [br08319.html] > New molecular entities and new therapeutic biological products
- New drug approvals in Europe [br08329.html] > European public assessment reports (EPAR) authorised medicine
- New drug approvals in Japan [br08318.html] > Drugs with new active ingredients
- New drug approvals in the USA, Europe and Japan [br08328.html] > Approval dates by FDA, EMA and PMDA
- Drug metabolizing enzymes and transporters [br08309.html] > Drug metabolizing enzymes
- Pharmacogenomic biomarkers [br08341.html] > Polymorphisms and mutations affecting drug response

Comment:
- Fluoxetine derivative
- Therapeutic category: 1179 1190
- ATC code: N06AX21
- Chemical structure group: DG00962
- Product (DG00962): D01179<JP/US>

Cross-references:
- CAS: 136434-34-9
- PubChem: 7848242
- ChEBI: 31526
- LigandBox: D01179
